MCIDAS mutation
KEGG variant 345643v1, Homo sapiens
Type: Loss of function
Gene: MCIDAS  multiciliate differentiation and DNA synthesis associated cell cycle protein

Variations:
mutations; OmimVar: 614086

Networks:
DNA replication (nt06509)

Diseases:
Primary ciliary dyskinesia (H00564)

References:
Boon M et al. MCIDAS mutations result in a mucociliary clearance disorder with reduced generation of multiple motile cilia. Nat Commun 5:4418 (2014) doi:10.1038/ncomms5418
